MCHR2
Type: protein
Organism: Homo sapiens
Identifier: Q969V1
Protein name: Melanin-concentrating hormone receptor 2

Curated causal relations that act on it:
PMCH (Pro-MCH) up-regulates MCHR2 by binding.
  Evidence (PMID 10471841; Homo sapiens, brain): Upon several purification steps, followed by mass spectrometric analysis and peptide sequencing, the ligand was identified as melanin concentrating hormone (mch), revealing that the orphan slc-1 is the mch receptor.

Melanin-concentrating hormone (small molecule) up-regulates the activity of MCHR2 by chemical activation.
  Evidence (PMID 31160049; Homo sapiens, HEK-293A cell; Ligand-GPCR dataset): Here we systematically quantified ligand-induced interactions between 148 GPCRs and all 11 unique G alpha subunit C-termini. For each receptor, we probed chimeric G alpha subunit activation via a transforming growth factor-alpha (TGF alpha) shedding response in HEK293 cells lacking endogenous Gq/11- and G12/13- signaling.   We defined positive coupling if any member of the subfamily scored LogRAi ≥ -1 and negative coupling if all of the members scored LogRAi < -1 (Figure 3A-B). ROC analysis gives AUC = 0.78 (Figure S4A) when considering high-confidence known coupling data and suggested a threshold of LogRAi ≥ -1.0 for defining true couplings.   The score associated to this interaction has a LogRAi ≥ -1.0.